Candidate Homo sapiens genes, from OCR of the figure and alias matching: RUNX2, TNFSF14, CCR1

Caption: Schematic diagram of the carotenoid biosynthetic pathway showing key regulatory steps. The bottleneck in the pathway is the first committed step in the synthesis phytoene from geranylgeranyl pyrophosphate and is catalyzed by the light responsive enzyme, phytoene synthase (PSY). The branch point in the pathway involves the isomerisation of tetra-cis-lycopene to all-trans-lycopene by the carotenoid isomerase (CRTISO), which is regulated by a histone methyltransferase, SET DOMAIN GROUP8 (SDG8). Lycopene undergoes further modifications by εLCY (epsilon cyclase) and β-LCY (beta-cyclase) to produce α- and β-carotene, respectively, which serve as substrates for the production of lutein, phytohormones (abscisic acid and strigolactones) and an unknown signaling compound mediated by BYPASS (BPS). ccr: carotenoid and chloroplast regulation, lut2: lutein deficient mutant, CCD: CAROTENOID CLEAVAGE DIOXYGENASE.
Paper: Potential implications for epigenetic regulation of carotenoid biosynthesis during root and shoot development. Christopher Ian Cazzonelli, et al. Plant Signal Behav. 2009 Apr;4(4):339-341. PMC2664501, Figure 1
Pathway figure: Schematic diagram of the carotenoid biosynthetic pathway showing key regulatory steps
